capsiconiate biosynthesis

Organisms with evidence: Capsicum chinense, Capsicum annuum, Capsicum baccatum
Source: PlantCyc 17.0

Identifier: PWY-6027
Pathway class: Alkaloid Biosynthesis
References: PMID 9349813, 18190936

Summary:
Hot red pepper Capsicum annuum is widely used as a spicy seasoning and in medicinal materials worldwide. The pungency of the fruits of red pepper is caused by a lipophilic alkaloid capsaicin and its analogs, termed capsaicinoids [PMID 18190936]. The fundamental structure of capsaicinoids is that of an acid amide of vanillylamine with a fatty acid. Numerous reports on the chemical, biological, and physiological properties of capsaicinoids have been published; in particular, studies on the use of capsaicinoids as a medicinal target have increased tremendously since the cloning of a capsaicin receptor from mammalian sensory nerves [PMID 9349813]. A novel compound group named capsinoids as an ingredient of the fruits of a non-pungent cultivar of Capsicum annuum, ‘CH-19 Sweet’ has been reported. The basic structure of capsinoids comprises an ester of vanillyl alcohol with a fatty acid, and the chemical structure of capsiate (3) the major component of capsinoid is similar to capsaicin. Interestingly, it was found that the TRPV1 agonist potential of capsiate was comparable to that of capsaicin despite its pungency being considerably lower than that of capsaicin.

Reaction steps:
1. H+ + feruloyl-CoA + NADPH => coniferaldehyde + NADP+ + coenzyme A (EC 1.2.1.44; RXN-1106)
   enzyme: cinnamoyl-CoA reductase [Arabidopsis thaliana], encoded by CCR1 (AT1G15950); evidence: PMID 11430991, 16153410. Note: There are two CCR encoding genes in Arabidopsis. ccr1 is suggested to be involved in lignification process, whereas ccr2 is involved in disease resistance. irx4 plants, which have a mutation in CCR1, have reduced levels of lignin.
   enzyme: Cinnamoyl CoA-reductase [Panicum virgatum], encoded by Pavirv00069033m; evidence: PMID 19761442. Note: Cinnamoyl CoA reductase (CCR) catalyzes the first step of the phenylpropanoid pathway specifically dedicated to monolignol biosynthesis. Four switchgrass cDNAs encoding putative CCRs were identified by phylogenetic analysis, heterologously expressed in Escherichia coli, and the corresponding enzymes were characterized biochemically. Two cDNAs, PvCCR1 and PvCCR2, encoded enzymes with CCR activity. They are phylogenetically distinct, differentially expressed, and the corresponding enzymes exhibited different biochemical properties with regard to substrate preference. PvCCR1 has higher specific activity and prefers feruloyl CoA as substrate, whereas PvCCR2 prefers caffeoyl and 4-coumaroyl CoAs. Based on its properties and expression pattern, PvCCR1 is probably associated with lignin biosynthesis during plant development.
   enzyme: cinnamoyl-CoA reductase [Capsicum annuum], gene not recorded. Note: The susbstrates and the enzymes cinnamoyl-CoA reductase has been detected in Capsicum annum, and work on purification, characterization and cloning of it is underway.
   enzyme: Feruloyl-CoA reductase [Ginkgo biloba], encoded by HQ901358.1. Note: Cinnamoyl-CoA reductase (CCR) catalyzes key steps in the biosynthesis of monolignols, which serve as building blocks in the formation of plant lignin. The full-length cDNA of Ginkgo biloba CCR is 1178 bp and contains a 972 bp open reading frame (ORF) encoding a 323 amino acid protein. The deduced GbCCR protein showed high identities with other plant CCRs, and had closer relationship with Picea abies, sharing 56.3% homology. They both contain a common signature which is thought to be involved in the catalytic site of CCR. Southern blot analysis indicated that GbCCR belonged to a multi-gene family. The expression analysis by quantitative real-time polymerase chain reaction (QRT-PCR) showed that GbCCR was seen in a tissue specific manner in Ginkgo biloba; it had the highest expression in injured stems, and a high expression in four years old stems, while it had the lowest in endosperm. QRT-PCR analysis showed that GbCCR activity correlated with changes in transcription level of the GbCCR gene, and GbCCR activity was also positively correlated with total lignin accumulation in developments of Ginkgo stem.
2. coniferaldehyde + NADPH + H+ <=> coniferyl alcohol + NADP+ (EC 1.1.1.195, 1.1.1.194; RXN-2602)
   enzyme: Coniferyl-alcohol dehydrogenase [Nicotiana attenuata], encoded by JQ004402.1, JN997447.1; evidence: PMID 22645069. Note: Silencing two CINNAMYL ALCOHOL DEHYDROGENASE (CAD) genes (JN997447.1, JQ004402.1) in Nicotiana attenuata produced plants (ir-CAD) with thin, red-pigmented stems, low CAD and sinapyl alcohol dehydrogenase activity, low lignin contents, and rubbery, structurally unstable stems when grown in the glasshouse (GH). However, when planted into their native desert habitat, ir-CAD plants produced robust stems that survived wind storms as well as the wild-type plants. Despite efficient silencing of NaCAD transcripts and enzymatic activity, field-grown ir-CAD plants had delayed and restricted spread of red stem pigmentation, a color change reflecting blocked lignification by CAD silencing, and attained wild-type-comparable total lignin contents. The rubbery GH phenotype was largely restored when field-grown ir-CAD plants were protected from wind, herbivore attack, and ultraviolet B exposure and grown in restricted rooting volumes; conversely, it was lost when ir-CAD plants were experimentally exposed to wind, ultraviolet B, and grown in large pots in growth chambers. Transcript and liquid chromatography-electrospray ionization-time-of-flight analysis revealed that these environmental stresses enhanced the accumulation of various phenylpropanoids in stems of field-grown plants; gas chromatography-mass spectrometry and nuclear magnetic resonance analysis revealed that the lignin of field-grown ir-CAD plants had GH-grown comparable levels of sinapaldehyde and syringaldehyde cross-linked into their lignins. Additionally, field-grown ir-CAD plants had short, thick stems with normal xylem element traits, which collectively enabled field-grown ir-CAD plants to compensate for the structural deficiencies associated with CAD silencing.
   enzyme: Cynnamyl-alcohol dehydrogenase [Sorghum bicolor], encoded by Sb04g005950.1; evidence: PMID 19087955, 19363091. Note: In angiosperms, cinnamyl alcohol dehydrogenase (CAD) is encoded by a multigene family consisting of members thought to have distinct roles in different stages of plant development. Analysis of the recently released sorghum genome revealed the existence of 14 CAD-like genes at seven genomic locations. Sorghum CAD2/Bmr6 is the predominant CAD involved in lignification based on the phylogenetic relationship with CADs from other species and genetic evidence showing that a set of three allelic brown midrib (bmr) lignin mutants contained mutations in this gene. The impact of the mutations on the structure of the protein was assessed using molecular modeling based on X-ray crystallography data of the closely related Arabidopsis CAD5. The modeling revealed unique changes in structure consistent with the observed phenotypes of the mutants. Bmr6 is expressed in sorghum internodes, and display enzymatic activity towards monolignol substrates. bmr6 affects phenylpropanoid metabolism, resulting in reduced lignin concentrations and altered lignin composition in sorghum. In summary, Bmr6 encodes the major CAD protein involved in lignin synthesis in sorghum, and the bmr6 mutant is a null allele.
   enzyme: coniferyl alcohol dehydrogenase [Arabidopsis thaliana], encoded by AtCAD5 (AT4G34230); evidence: PMID 14745009, 1643282
   enzyme: Cynnamyl-alcohol dehydrogenase [Eriobotrya japonica], encoded by EF685346.1; evidence: PMID 18273642. Note: The ripening fruit of two loquat (Eriobotrya japonica Lindl.) cultivars with different levels of lignin accumulation provide an intriguing example of lignification in flesh tissue. Increase in firmness as a result of lignification in ripening red-fleshed Luoyangqing (LYQ) fruit was confirmed, whereas white-fleshed Baisha (BS) fruit softened without lignification. Six cDNAs associated with the lignification pathway, were cloned from flesh tissue of LYQ fruit. Expression profiles of the six corresponding genes differed greatly in different tissues, and during fruit development and ripening in both LYQ and BS cultivars. Cinnamyl alcohol dehydrogenase (CAD) and peroxidase (POD) enzyme activities and the expression of EjCAD1 and EjPOD genes were most closely associated temporally with lignification of loquat flesh tissue. Levels of EjCAD1 transcripts were particularly aligned with changes in lignification during ripening as modified either by ethylene treatment or low temperature conditioning. In addition, EjCAD1 expression was stimulated by low temperature and may contribute to low temperature injury in the fruit.
   enzyme: cinnamyl-alcohol dehydrogenase [Arabidopsis thaliana], encoded by AT4G37990; evidence: PMID 11038530. Note: The Arabidopsis enzyme (encoded by ELI3-2, At4G37990) was expressed in E. coli. The recombinant enzyme was assayed in vitro. The best substrate was 2-methoxybenzaldehyde, followed by 3-methoxybenzaldehyde, salicylaldehyde, and benzaldehyde. Low but measurable activity was detected for cinnamaldehyde, 4-coumaraldehyde, coniferaldehyde, and sinapaldehyde. Despite of sequence similarity with mannitol dehydrogenase, the Arabidopsis enzyme had no activity towards mannitol. The enzyme had an absolute requirement for NADPH as cofactor; NADH could not substitute for NADPH.
   enzyme: cinnamyl-alcohol dehydrogenase [Arabidopsis thaliana], encoded by AT2G21890, AT2G21730; evidence: PMID 14745009. Note: Has low cinnamyl alcohol dehydrogenase (CAD) activity, compared to AtCAD4 and AtCAD5.
   enzyme: cinnamyl alcohol dehydrogenase, putative, expressed [Oryza sativa], encoded by LOC_Os02g09490; evidence: PMID 16443696, 21912859. Note: Cinnamyl alcohol dehydrogenase (CAD) catalyzes the last step of monolignol biosynthesis. The rice genome contains 12 CAD-like genes, and whereas the proteins encoded by OsCAD2 and OsCAD7 are known to function in monolignol biosynthesis, the degree to which these enzymes contribute to this process and the involvement of the enzymes encoded by the remaining ten genes is unclear. Among the OsCAD genes analyzed, OsCAD2, an enzyme belonging to the bona fide CAD phylogenetic group, was the most abundantly expressed gene in the uppermost internode, and was expressed at levels that were more than seven times greater than those of the second most abundantly expressed gene, OsCAD1. Promoter-GUS analysis of OsCAD2 (pCAD::GUS) in the internode, sheath, and roots revealed that GUS expression was strong in tissues that accumulated high levels of lignin. Furthermore, expression always preceded lignin accumulation, showing the tight correlation between OsCAD2 expression and monolignol biosynthesis. Additionally, expression of pCAD::GUS was well synchronized with that of rice caffeic acid 3-O-methyltransferase (OsCOMT::GUS), suggesting that the two enzymes function cooperatively during monolignol biosynthesis. Co-expression network analysis of eight OsCAD genes further revealed that, among the OsCAD genes, expression of OsCAD2 was most tightly associated with the transcription of lignin biosynthesis-related genes. These results suggest that OsCAD2 is largely responsible for monolignol biosynthesis in rice, which is similar to that indicated for the predominant role of other plant bona fide CAD protein to monolignol biosynthesis.
   enzyme: Cinnamyl alcohol dehydrogenase [Triticum aestivum], encoded by GU563724.1; evidence: PMID 20400532. Note: Cinnamyl alcohol dehydrogenase (CAD) catalyses the final step in the biosynthesis of monolignols. A genome-wide data mining in the wheat EST database revealed another 10 CAD-like homologues, namely TaCAD2 to TaCAD11. A phylogenetic analysis showed that TaCAD1 belonged to the bona fide CAD group involved in lignin synthesis. RNA gel blot analysis revealed only single band for TaCAD1, which was highly expressed in stem, with quite low expression in leaf and undetectable expression in root. Recombinant TaCAD1 protein used coniferyl aldehyde as the most favoured substrate, also showed high efficiencies toward sinapyl and p-coumaryl aldehydes. TaCAD1 was an enzyme being pH-dependent and temperature-sensitive, and showing a typical random catalysing mechanism. At the milky stage of wheat, TaCAD1 mRNA abundance, protein level and enzyme activity in stem tissues were higher in a lodging-resistant cultivar (H4546) than in lodging-sensitive cultivar (C6001). These properties were correlated to the lignin contents and lodging indices of the two cultivars. These data suggest that TaCAD1 is the predominant CAD in wheat stem for lignin biosynthesis and is critical for lodging resistance.
   enzyme: cinnamyl-alcohol dehydrogenase [Arabidopsis thaliana], encoded by AT4G37980; evidence: PMID 14745009. Note: Has cinnamyl alcohol dehydrogenase (CAD) activity, albeit low.
   enzyme: cinnamyl-alcohol dehydrogenase [Arabidopsis thaliana], encoded by AT4G39330
   enzyme: cinnamyl alcohol dehydrogenase [Capsicum annuum], gene not recorded. Note: Cinnamyl alcohol dehydrogenase, this enzyme is predicted to be present in Capsicum annum and the substrates have been isolated.
   enzyme: Cynnamyl-alcohol dehydrogenase [Zea mays], encoded by Zm00001d015618; evidence: PMID 9675900, 22847075. Note: Cinnamyl alcohol dehydrogenase (CAD) catalyzes the conversion of hydroxycinnamyl aldehydes to monolignols, a key step in lignin biosynthesis. A mutation in the gene generates the so called maize Brown-midrib (bm) mutants, which have modified lignin of reddish-brown colour. Both the total lignin content and the structure of the polymer are altered by the mutation. Halpin et al. showed that cinnamyl alcohol dehydrogenase (CAD) activities, protein levels and transcript abundance were all significantly reduced in maize bm1 genotypes. Since CAD2 catalyzes the formation of monolignols, lack of a functional CAD2 in bm1 mutants likely leads to accumulation of hydroxycinnamyl aldehydes, which in turn may trigger feedback inhibitions in multiple rate limiting steps in lignin and its precursor biosynthetic pathways. Under-expression of a large number of pathway genes and transcription factors have been reported in bm1 mutants, likely due to feedback inhibitions as a result of mutation in CAD2.
   enzyme: coniferyl alcohol dehydrogenase [Arabidopsis thaliana], encoded by AtCAD4 (AT3G19450); evidence: PMID 7870825, 14745009
   enzyme: Cynnamyl-alcohol dehydrogenase [Panicum virgatum], encoded by Pavirv00006902m; evidence: PMID 21298014. Note: Cinnamyl alcohol dehydrogenase (CAD) catalyzes the last step in monolignol biosynthesis and genetic evidence indicates CAD deficiency in grasses both decreases overall lignin, alters lignin structure and increases enzymatic recovery of sugars. To ascertain the effect of CAD downregulation in switchgrass, RNA mediated silencing of CAD was induced through Agrobacterium mediated transformation of cv. "Alamo" with an inverted repeat construct containing a fragment derived from the coding sequence of PviCAD2. The resulting primary transformants accumulated less CAD RNA transcript and protein than control transformants and were demonstrated to be stably transformed with between 1 and 5 copies of the T-DNA. CAD activity against coniferaldehyde, and sinapaldehyde in stems of silenced lines was significantly reduced as was overall lignin and cutin. When stained with the lignin and cutin specific stain phloroglucinol-HCl the staining intensity of one line indicated greater incorporation of hydroxycinnamyl aldehydes in the lignin.
3. 2 malonyl-[acp] + isobutanoyl-CoA + 9 NADPH + 10 H+ => (E)-8-methylnon-6-enoate + 2 ACP + coenzyme A + 5 H2O + 9 NADP+ (EC 2.3.1; RXN-8926)
   enzyme: fatty acid synthase [Capsicum], encoded by G-10301; evidence: PMID 12810854. Note: A fatty acid synthase (FAS) complex has been identified in the chilli fruit that carries out the biosynthesis of capsaicinoids. The cDNA clones for subunits Kas, Acl and Fat were isolated from Capsicum. The transcription of these genes was placental-specific and RNA abundance was positively correlated with degree of pungency. Transcripts of the Acl gene accumulate in placenta and fruit wall of immature fruit, especially the fruit wall. Acl transcripts abundance is correlated with the pungency levels of species. The serine residue at the active site is in a well conserved motif, GLADSLD found in chilli and other plants. The molecular weight of the protein was determined at 13.9 kDa.
4. H+ + coniferyl alcohol + (E)-8-methylnon-6-enoate => capsiconiate + H2O (RXN-9719)
   no enzyme is linked to this step in the database

Genes (19): CCR1, Pavirv00069033m, HQ901358, JQ004402, Sb04g005950, AtCAD5, EF685346, AT4G37990, AT2G21890, LOC_Os02g09490, GU563724, AT4G37980, AT4G39330, Zm00001d015618, AtCAD4, JN997447, Pavirv00006902m, AT2G21730, G-10301
